3-Pyridinecarboxylic acid, 1,4-dihydro-2,6-dimethyl-5-nitro-4-(2-(trifluoromethyl)phenyl)-, Methyl ester
Cavia porcellus, Comparative Toxicogenomics Database, MeSH D001498

Effects on cell and tissue processes:
- 3-Pyridinecarboxylic acid, 1,4-dihydro-2,6-dimethyl-5-nitro-4-(2-(trifluoromethyl)phenyl)-, Methyl ester results in increased negative regulation of blood pressure, in Heart Atria (PMID 24862086)
- geraniol inhibits the reaction [3-Pyridinecarboxylic acid, 1,4-dihydro-2,6-dimethyl-5-nitro-4-(2-(trifluoromethyl)phenyl)-, Methyl ester results in increased negative regulation of blood pressure], in Heart Atria (PMID 24862086)
- 3-Pyridinecarboxylic acid, 1,4-dihydro-2,6-dimethyl-5-nitro-4-(2-(trifluoromethyl)phenyl)-, Methyl ester results in increased regulation of membrane potential, in Papillary Muscles (PMID 7685384)
